Type: protein
Organism: Homo sapiens

Curated causal relations that act on it:
- TFEB (Transcription factor EB) increases the expression of [this protein] by transcriptional regulation (indirect).
  Evidence (PMID 19556463; Figure 1): Under aberrant lysosomal storage conditions, TFEB translocated from the cytoplasm to the nucleus, resulting in the activation of its target genes. Expression analysis of lysosomal genes after TFEB overexpression and silencing. Blue bars show the fold change of the mRNA levels of lysosomal genes in TFEB- versus pcDNA3-transfected cells.

Regulated entity: PSAP
Identifier: P07602
Protein name: Prosaposin